EC 3.4.24.49: bothropasin

Class: Hydrolases (EC 3.-.-.-) > Acting on peptide bonds (peptidases) (EC 3.4.-.-) > Metalloendopeptidases (EC 3.4.24.-)
Reaction catalysed:
- Cleavage of 5-His-|-Leu-6, 10-His-|-Leu-11, 14-Ala-|-Leu-15, 16-Tyr-|-Leu-17 and 24-Phe-|-Phe-25 in insulin B chain
Comments:
- Caseinolytic endopeptidase of jararaca snake (Bothrops jararaca) venom.
- Belongs to peptidase family M12B.
Cofactors recorded on its proteins: Zn(2+) (1)

Swiss-Prot proteins (1 in 1 organisms):
- Bothrops jararaca (Jararaca) (Bothrops jajaraca): O93523
